MNXR199234: dicarboxylate-hydroxybutyrate cycle

Reaction: acetyl-CoA + diphosphate + Quinone + 2 an oxidized ferredoxin [iron-sulfur] cluster + ADP + 2 NADP(+) + 2 AMP + 3 phosphate = 2 CO2 + 2 a reduced ferredoxin [iron-sulfur] cluster + 3 ATP + a quinol + CoA + 2 NADPH + H2O
Not balanced or not checked.

The same reaction in each source database:
- KEGG R13210 (dicarboxylate-hydroxybutyrate cycle): 3 ATP + 2 NADPH + 2 CO2 + CoA + 2 Reduced ferredoxin + Hydroquinone + H2O + 4 H+ <=> ADP + 2 AMP + 2 NADP+ + Acetyl-CoA + 3 Orthophosphate + Diphosphate + 2 Oxidized ferredoxin + Quinone
